Adamts3
Organism: Mus musculus

Receptors in cell-cell communication lists:
Ccbe1 (Collagen and calcium-binding EGF domain-containing protein 1): listed by CellTalkDB, LIANA mouse consensus; PMID 27159393